mangrove triterpenoid biosynthesis (MetaCyc pathway; reactions matched in BKMS-react)

1. (3S)-2,3-epoxy-2,3-dihydrosqualene = cycloartenol
   enzyme: cycloartenol synthase (EC 5.4.99.8) [Arabidopsis thaliana CAS1]
   note: natural substrates
   ids: KEGG R03200; MetaCyc CYCLOARTENOL-SYNTHASE-RXN; BRENDA BR255
2. (3S)-2,3-epoxy-2,3-dihydrosqualene = beta-amyrin
   enzyme: germanicol synthase (EC 5.4.99.34) [Arabidopsis thaliana LUP1]; beta-amyrin synthase (EC 5.4.99.39) [Arabidopsis thaliana LUP1, LUP2, BAS]; alpha-amyrin synthase (EC 5.4.99.40) [Arabidopsis thaliana LUP2]; lupeol synthase (EC 5.4.99.41) [Arabidopsis thaliana LUP1, LUP2]
   note: natural substrates
   ids: KEGG R06469; MetaCyc RXN-7570; BRENDA BR48944
3. (3S)-2,3-epoxy-2,3-dihydrosqualene = lupeol
   enzyme: germanicol synthase (EC 5.4.99.34) [Arabidopsis thaliana LUP1]; alpha-amyrin synthase (EC 5.4.99.40) [Arabidopsis thaliana LUP2]; lupeol synthase (EC 5.4.99.41) [Arabidopsis thaliana LUP1, LUP2]
   note: natural substrates
   ids: KEGG R06466; MetaCyc RXN-111; BRENDA BR48947
4. (3S)-2,3-epoxy-2,3-dihydrosqualene = germanicol
   enzyme: germanicol synthase (EC 5.4.99.34) [Arabidopsis thaliana LUP1]
   note: natural substrates
   ids: MetaCyc RXN-9915; BRENDA BR49629
5. (3S)-2,3-epoxy-2,3-dihydrosqualene = taraxerol
   enzyme: taraxerol synthase (EC 5.4.99.35)
   note: natural substrates
   ids: MetaCyc RXN-9916; BRENDA BR49630
6. (3S)-2,3-epoxy-2,3-dihydrosqualene = alpha-amyrin
   enzyme: alpha-amyrin synthase (EC 5.4.99.40) [Arabidopsis thaliana LUP2]
   note: natural substrates
   ids: KEGG R06471; MetaCyc RXN-8434; BRENDA BR49652
Gene names in square brackets are Swiss-Prot proteins with that EC number.